A drug

## Properties
  Formula: C22H16Cl2O4S
  Exact mass: 446.0146
  Mol weight: 447.33

## Efficacy
  Anticoagulant, Vitamin K antagonist

## Targets
  VKORC1

## Pathways of the targets
  Ubiquinone and other terpenoid-quinone biosynthesis (hsa00130)

## Interactions
  Drug interaction

## Class
  Blood modifier agent
  DG01950  Antithrombotic agent
  DG01708  Coumarin anticoagulant
  DG01759  Dicumarol type coumarin derivative

Name of this drug: Tioclomarol (INN)
KEGG drug D07137

## Classification
  Anatomical Therapeutic Chemical (ATC) classification > B BLOOD AND BLOOD FORMING ORGANS > B01 ANTITHROMBOTIC AGENTS > B01A ANTITHROMBOTIC AGENTS > B01AA Vitamin K antagonists > B01AA11 Tioclomarol
  Drug groups > Blood modifier agent > DG01950  Antithrombotic agent > DG01708  Coumarin anticoagulant > DG01759  Dicumarol type coumarin derivative
  Target-based classification of drugs > Enzymes > Oxidoreductases (EC1) > Vitamin-K-epoxide reductase > VKORC1

## Comment
  Coumarin derivative
  ATC code: B01AA11

## Cross-references
  CAS: 22619-35-8
  PubChem: 51091476
  LigandBox: D07137
  NIKKAJI: J11.490A
